Pathway figure: Preparation of NAG-NAM disaccharide 37
Paper: Synthesis of Substrates and Biochemical Probes for Study of the Peptidoglycan Biosynthetic Pathway. Radha S. Narayan, et al. European J Org Chem. ;2007(9):1399-1414. PMC2597805, S11
